Organism: Escherichia coli K-12 MG1655
EC: 2.7.10.-
Location: Cell inner membrane; Multi-pass membrane protein.
General function: Cell wall/membrane/envelope biogenesis
Specific function: ATP + a [protein]-L-tyrosine = ADP + a [protein]-L-tyrosine phosphate

Reactions
Adenosine triphosphate + a [protein]-L-tyrosine => ADP + a [protein]-L-tyrosine phosphate

Metabolites
Adenosine triphosphate; ADP

Gene Ontology
Component: cell part; membrane
Function: enzyme regulator activity
Process: capsule polysaccharide biosynthetic process; carbohydrate metabolic process; cellular polysaccharide biosynthetic process; extracellular polysaccharide biosynthetic process; lipid biosynthetic process; lipid metabolic process; lipopolysaccharide biosynthetic process; metabolic process; polysaccharide biosynthetic process; polysaccharide metabolic process; primary metabolic process

References
PMID 9278503, PMID 7984428, PMID 15919996, PMID 2168385, PMID 16738553, PMID 8905232, PMID 11090276

Protein: Tyrosine-protein kinase etk (etk, b0981, UniProt P38134)